Curated chemical-gene interactions, Comparative Toxicogenomics Database
Organism: Homo sapiens

Effects on cell and tissue processes:
- the compound results in increased negative regulation of cell population proliferation, in Leukocytes (PMID 8593082)

Compound: Clark 2 (MeSH C098346)
